Kinetic measurements of one enzymatic reaction
Homo sapiens: 1-acylglycerol-3-phosphate O-acyltransferase (EC 2.3.1.51), LCLAT1 (Q6UWP7). Source: The microsomal cardiolipin remodeling enzyme acyl-CoA lysocardiolipin acyltransferase is an acyltransferase of multiple anionic lysophospholipids (PMID 19075029).
  forward direction; recombinant; pH 7.5, 22 °C; Vmax 2.263e-05 mol s^-1 g^-1, concentration(unknown compound) 0.05 mg/ml, Vmax/Km(Linoleoyl-CoA) 0.6287 l g^-1 s^-1, Km(Linoleoyl-CoA) 3.6e-05 M, concentration(1-Palmitoyl-2-lysophosphatidylglycerol) 0.0002 M

Reaction: Linoleoyl-CoA + 1-Palmitoyl-2-lysophosphatidylglycerol <-> Coenzyme A + 1-Palmitoyl-2-linoleoyl phosphatidylglycerol (SABIO-RK)